CSRP1: innate immunity interactions
Curated in InnateDB. Organism: Homo sapiens.

RNF2 (RING1B) physically associates with CSRP1 (physical association). anti bait coimmunoprecipitation, epithelial cell, prostate gland, PMID 24457600
SUZ12 physically associates with CSRP1 (physical association). anti bait coimmunoprecipitation, epithelial cell, prostate gland, PMID 24457600